Substance P in Polymicrobial Sepsis: Molecular Fingerprint of Lung Injury in Preprotachykinin-A−/− Mice
PMC2864813

Text mining of the figure suggests these Homo sapiens genes: IL1RN, S100A9, MMP8, LCN2, MMP9, S100A8, CCL13, SAA2, IL1B, PLAU, FPR1, CCR1, PTPN11, SOCS3
